Reaction catalysed:
- (S)-reticuline + reduced [NADPH--hemoprotein reductase] + O2 = 1,2-dehydroreticuline + oxidized [NADPH--hemoprotein reductase] + 2 H2O + H(+)
Rhea reactions: (S)-reticuline + reduced [NADPH--hemoprotein reductase] + O2 = 1,2-dehydroreticuline + oxidized [NADPH--hemoprotein reductase] + 2 H2O + H(+) (RHEA:56308)
Cofactors recorded on its proteins: heme (1)
Pathways recorded on its proteins:
- Alkaloid biosynthesis; morphine biosynthesis (1)

Swiss-Prot proteins (1 in 1 organisms):
- Papaver somniferum (Opium poppy): STORR (P0DKI7)

This is EC 1.14.19.54, 1,2-dehydroreticuline synthase.
Other names: CYP82Y2
Class: Oxidoreductases (EC 1.-.-.-) > Acting on paired donors, with incorporation or reduction of molecular oxygen. The oxygen incorporated need not be derived from O2 (EC 1.14.-.-) > With oxidation of a pair of donors resulting in the reduction of molecular oxygen to two molecules of water (EC 1.14.19.-)
Comments:
- The enzyme from Papaver rhoeas (field poppy) is specific for (S)-reticuline and does not act on the (R)-form.
- The enzyme from Papaver somniferum (opium poppy), which is involved in the biosynthesis of morphine and related alkaloids, forms a fusion protein with EC 1.5.1.27, which catalyzes the reduction of 1,2-dehydroreticuline to (R)-reticuline, thus forming an epimerase system that converts (S)-reticuline to (R)-reticuline.
